BCL6B: innate immunity interactions
Curated in InnateDB. Organism: Homo sapiens.

BCL6 interacts with BCL6B (physical association). two hybrid, PMID 25416956
BCL6B interacts with Il4 (physical association; Il4 dna). electrophoretic mobility shift assay, PMID 11374866